Reaction: D-Fructose 1,6-bisphosphate <-> D-Glyceraldehyde 3-phosphate + Glycerone phosphate (SABIO-RK) (part 1 of 4)

Anoxybacillus gonensis: fructose-bisphosphate aldolase (EC 4.1.2.13), fba (A1YZ23). Source: Cloning, expression, purification and characterization of fructose-1,6-bisphosphate aldolase from Anoxybacillus gonensis G2 (PMID 17400540).
  - D-Fructose 1,6-bisphosphate => Glycerone phosphate + D-Glyceraldehyde 3-phosphate; rate law Michaelis-Menten; recombinant; pH 8.5, 60 °C; Km(D-Fructose 1,6-bisphosphate) 0.000567 M, concentration(D-Fructose 1,6-bisphosphate) 5e-05 to 0.004 M, Vmax 4e-05 M s^-1 g^-1
Arabidopsis thaliana: fructose-bisphosphate aldolase (EC 4.1.2.13), FBA6 (Q9SJQ9). Source: Regulation of plant cytosolic aldolase functions by redox-modifications (PMID 21782461).
  - D-Fructose 1,6-bisphosphate => Glycerone phosphate + D-Glyceraldehyde 3-phosphate; tissue leaf; inhibited by Oxidized glutathione; rate law Michaelis-Menten; recombinant; pH 7.8; Km(D-Fructose 1,6-bisphosphate) 2.5e-05 M, concentration(Oxidized glutathione) 0.025 M
  - D-Fructose 1,6-bisphosphate => D-Glyceraldehyde 3-phosphate + Glycerone phosphate; tissue leaf; rate law Michaelis-Menten; recombinant; pH 7.8; Km(D-Fructose 1,6-bisphosphate) 5.2e-05 M
Bacillus methanolicus: fructose-bisphosphate aldolase (EC 4.1.2.13), fbaP (I3DTM2). Source: The methylotrophic Bacillus methanolicus MGA3 possesses two distinct fructose 1,6-bisphosphate aldolases (PMID 23760818).
  - D-Fructose 1,6-bisphosphate => D-Glyceraldehyde 3-phosphate + Glycerone phosphate; rate law Michaelis-Menten; recombinant; pH 7.5, 50 °C; concentration(D-Fructose 1,6-bisphosphate) 5e-05 to 0.03 M, kcat 1.6 ± 0.08 s^-1, Vmax 4.167e-05 ± 1.5e-06 katal g^-1, Km(D-Fructose 1,6-bisphosphate) 0.002 ± 8e-05 M, kcat/Km(D-Fructose 1,6-bisphosphate) 800 M^-1 s^-1
  - D-Fructose 1,6-bisphosphate => D-Glyceraldehyde 3-phosphate + Glycerone phosphate; rate law Substrate inhibition; recombinant; pH 7.5, 50 °C; Ki(D-Fructose 1,6-bisphosphate) 0.025 M, concentration(D-Fructose 1,6-bisphosphate) 5e-05 to 0.03 M
  - Glycerone phosphate + D-Glyceraldehyde 3-phosphate => D-Fructose 1,6-bisphosphate; rate law Michaelis-Menten; recombinant; pH 7.5, 50 °C; kcat 8 ± 0.32 s^-1, Vmax 0.000275 ± 1.667e-05 katal g^-1, Km(Glycerone phosphate) 0.002 ± 6e-05 M, kcat/Km(Glycerone phosphate) 4000 M^-1 s^-1
  - Glycerone phosphate + D-Glyceraldehyde 3-phosphate => D-Fructose 1,6-bisphosphate; rate law Michaelis-Menten; recombinant; pH 7.5, 50 °C; kcat 12.6 ± 0.41 s^-1, Vmax 0.00021 ± 1.833e-05 katal g^-1, Km(D-Glyceraldehyde 3-phosphate) 0.00025 ± 7e-05 M, kcat/Km(D-Glyceraldehyde 3-phosphate) 5.04e+04 M^-1 s^-1
Bacillus methanolicus: fructose-bisphosphate aldolase (EC 4.1.2.13), fbaC (I3EBM6). Source: The methylotrophic Bacillus methanolicus MGA3 possesses two distinct fructose 1,6-bisphosphate aldolases (PMID 23760818).
  - D-Fructose 1,6-bisphosphate => Glycerone phosphate + D-Glyceraldehyde 3-phosphate; rate law Michaelis-Menten; recombinant; pH 7.5, 50 °C; kcat 5.1 ± 0.15 s^-1, concentration(D-Fructose 1,6-bisphosphate) 5e-05 to 0.03 M, Vmax 8.667e-05 ± 2.167e-06 katal g^-1, kcat/Km(D-Fructose 1,6-bisphosphate) 3.13e+04 M^-1 s^-1, Km(D-Fructose 1,6-bisphosphate) 0.00016 ± 1e-05 M
  - D-Fructose 1,6-bisphosphate => Glycerone phosphate + D-Glyceraldehyde 3-phosphate; rate law Substrate inhibition; recombinant; pH 7.5, 50 °C; Ki(D-Fructose 1,6-bisphosphate) 0.022 M, concentration(D-Fructose 1,6-bisphosphate) 5e-05 to 0.03 M
  - Glycerone phosphate + D-Glyceraldehyde 3-phosphate => D-Fructose 1,6-bisphosphate; rate law Michaelis-Menten; recombinant; pH 7.5, 50 °C; Km(Glycerone phosphate) 0.001 ± 9e-05 M, kcat/Km(Glycerone phosphate) 400 M^-1 s^-1, kcat 0.4 ± 0.05 s^-1, Vmax 1.383e-05 ± 1.167e-06 katal g^-1
  - D-Glyceraldehyde 3-phosphate + Glycerone phosphate => D-Fructose 1,6-bisphosphate; rate law Michaelis-Menten; recombinant; pH 7.5, 50 °C; Km(D-Glyceraldehyde 3-phosphate) 0.00058 ± 3e-05 M, Vmax 1.383e-05 ± 6.667e-07 katal g^-1, kcat 0.56 ± 0.09 s^-1, kcat/Km(D-Glyceraldehyde 3-phosphate) 1400 M^-1 s^-1
Bacillus subtilis: fructose-bisphosphate aldolase (EC 4.1.2.13), fbaA (P13243). Source: New highly selective inhibitors of class II fructose-1,6-bisphosphate aldolases (PMID 15125960).
  - D-Fructose 1,6-bisphosphate => Glycerone phosphate + D-Glyceraldehyde 3-phosphate; inhibited by Phosphoglycolohydrazide; rate law Competitive inhibition; pH 7.4; Ki(Phosphoglycolohydrazide) 6.7e-07 M, Km(D-Fructose 1,6-bisphosphate) 0.002 M
  - D-Fructose 1,6-bisphosphate => Glycerone phosphate + D-Glyceraldehyde 3-phosphate; inhibited by Phosphoglycoloamidoxime; rate law Competitive inhibition; pH 7.4; Km(D-Fructose 1,6-bisphosphate) 0.002 M, Ki(Phosphoglycoloamidoxime) 3.3e-06 M
Bos taurus: fructose-bisphosphate aldolase (EC 4.1.2.13). Source: Modification of the kinetic parameters of aldolase on binding to the actin-containing filaments of skeletal muscle (PMID 889571).
  - D-Fructose 1,6-bisphosphate => D-Glyceraldehyde 3-phosphate + Glycerone phosphate; tissue muscle; pH 6.8, 26 °C; Vmax 1.675e-10 ± 7.5e-12 M s^-1, Km(D-Fructose 1,6-bisphosphate) 1e-06 ± 1.5e-07 M, concentration(unknown compound) 0.002 mg/ml, concentration(D-Fructose 1,6-bisphosphate) 0 to 0.0002 M
  - D-Fructose 1,6-bisphosphate => D-Glyceraldehyde 3-phosphate + Glycerone phosphate; tissue muscle; pH 6.8, 26 °C; Km(D-Fructose 1,6-bisphosphate) 8e-06 ± 7e-07 M, concentration(unknown compound) 0.002 mg/ml, concentration(D-Fructose 1,6-bisphosphate) 0 to 0.0002 M, Vmax 2.175e-10 ± 1.667e-11 M s^-1
  - D-Fructose 1,6-bisphosphate => Glycerone phosphate + D-Glyceraldehyde 3-phosphate; tissue muscle; pH 6.8, 26 °C; Km(D-Fructose 1,6-bisphosphate) 1.2e-05 ± 1e-06 M, concentration(D-Fructose 1,6-bisphosphate) 0 to 0.0002 M, Vmax 2.342e-10 ± 3.083e-11 M s^-1, concentration(unknown compound) 0.002 mg/ml
  - D-Fructose 1,6-bisphosphate => Glycerone phosphate + D-Glyceraldehyde 3-phosphate; tissue muscle; inhibited by Ca2+; pH 6.8, 26 °C; Vmax 4.683e-10 ± 3.5e-11 M s^-1, concentration(Ca2+) 0.0001 M, concentration(D-Fructose 1,6-bisphosphate) 0 to 0.0002 M, concentration(unknown compound) 0.002 mg/ml, Km(D-Fructose 1,6-bisphosphate) 2e-05 ± 2.4e-06 M
  - D-Fructose 1,6-bisphosphate => Glycerone phosphate + D-Glyceraldehyde 3-phosphate; tissue muscle; pH 6.8, 26 °C; concentration(D-Fructose 1,6-bisphosphate) 0 to 0.0002 M, Km(D-Fructose 1,6-bisphosphate) 0.0001 ± 1.18e-05 M, Vmax 6.7e-10 ± 8.167e-11 M s^-1, concentration(unknown compound) 0.002 mg/ml
Bubalus bubalis: fructose-bisphosphate aldolase (EC 4.1.2.13). Source: Isolation of buffalo muscle aldolase and comparison of its properties with those of rabbit muscle aldolase (PMID 19072).
  - D-Fructose 1,6-bisphosphate => Glycerone phosphate + D-Glyceraldehyde 3-phosphate; tissue muscle; rate law Michaelis-Menten; pH 8, 37 °C; concentration(D-Fructose 1,6-bisphosphate) 2e-08 to 5e-06 M, Km(D-Fructose 1,6-bisphosphate) 8.1e-06 M, Vmax 0.00045 M s^-1 g^-1
Ceratitis capitata: fructose-bisphosphate aldolase (EC 4.1.2.13).
  - D-Fructose 1,6-bisphosphate => D-Glyceraldehyde 3-phosphate + Glycerone phosphate; pH 7.4, 25 °C; concentration(D-Fructose 1,6-bisphosphate) 0.001 M, Km(D-Fructose 1,6-bisphosphate) 4.3e-06 M, kcat 34 s^-1
  - Glycerone phosphate + D-Glyceraldehyde 3-phosphate => D-Fructose 1,6-bisphosphate; pH 7.4, 25 °C; concentration(D-Glyceraldehyde 3-phosphate) 0.001 M, kcat 72 s^-1, Km(Glycerone phosphate) 6.5e-06 M, Km(D-Glyceraldehyde 3-phosphate) 5.7e-05 M, concentration(Glycerone phosphate) 0.001 M
Chara foetida: fructose-bisphosphate aldolase (EC 4.1.2.13).
  - D-Fructose 1,6-bisphosphate => Glycerone phosphate + D-Glyceraldehyde 3-phosphate; rate law Michaelis-Menten; pH 7.5, 22 °C; concentration(D-Fructose 1,6-bisphosphate) 0 to 0.002 M, Km(D-Fructose 1,6-bisphosphate) 6.4e-07 M, Vmax 5.333e-05 mol s^-1 g^-1
  - D-Fructose 1,6-bisphosphate => D-Glyceraldehyde 3-phosphate + Glycerone phosphate; rate law Michaelis-Menten; pH 7.5, 22 °C; concentration(D-Fructose 1,6-bisphosphate) 0 to 0.002 M, Vmax 8e-05 mol s^-1 g^-1, Km(D-Fructose 1,6-bisphosphate) 1.34e-05 M
Cyanophora paradoxa: fructose-bisphosphate aldolase (EC 4.1.2.13).
  - D-Fructose 1,6-bisphosphate => D-Glyceraldehyde 3-phosphate + Glycerone phosphate; rate law Michaelis-Menten; pH 7.5; concentration(D-Fructose 1,6-bisphosphate) 0 to 0.001 M, Km(D-Fructose 1,6-bisphosphate) 0.00066 M, Vmax 3e-06 katal l^-1
  - D-Fructose 1,6-bisphosphate => Glycerone phosphate + D-Glyceraldehyde 3-phosphate; rate law Michaelis-Menten; pH 7.5; Km(D-Fructose 1,6-bisphosphate) 0.001 M, Vmax 1.717e-06 katal l^-1, concentration(D-Fructose 1,6-bisphosphate) 0 to 0.001 M
Cyprinus carpio: fructose-bisphosphate aldolase (EC 4.1.2.13). Source: Enzymatic properties of fish muscle aldolase (PMID 2924547).
  - D-Fructose 1,6-bisphosphate => Glycerone phosphate + D-Glyceraldehyde 3-phosphate; tissue muscle; rate law Michaelis-Menten; pH 7.5; Vmax 0.0002067 katal g^-1, Km(D-Fructose 1,6-bisphosphate) 0.0001 M, concentration(D-Fructose 1,6-bisphosphate) 2e-05 to 0.0005 M
  - D-Fructose 1,6-bisphosphate => D-Glyceraldehyde 3-phosphate + Glycerone phosphate; tissue muscle; inhibited by ATP; rate law Competitive inhibition; pH 7.5; concentration(ATP) 0.004 M, concentration(D-Fructose 1,6-bisphosphate) 2e-05 to 0.0005 M, Ki(ATP) 0.00093 M
Drosophila melanogaster: fructose-bisphosphate aldolase (EC 4.1.2.13).
  - D-Fructose 1,6-bisphosphate => D-Glyceraldehyde 3-phosphate + Glycerone phosphate; pH 7.6, 25 °C; Km(D-Fructose 1,6-bisphosphate) 1.75e-05 to 2.25e-05 M, specific enz. activity 0.0002683 katal g^-1
  - D-Fructose 1,6-bisphosphate => D-Glyceraldehyde 3-phosphate + Glycerone phosphate; pH 7.6, 25 °C; Km(D-Fructose 1,6-bisphosphate) 2.7e-05 M, specific enz. activity 0.0001517 katal g^-1
  - D-Fructose 1,6-bisphosphate => D-Glyceraldehyde 3-phosphate + Glycerone phosphate; pH 7.6, 25 °C; specific enz. activity 0.0001583 katal g^-1, Km(D-Fructose 1,6-bisphosphate) 1.56e-05 to 1.94e-05 M
Edwardsiella ictaluri: fructose-bisphosphate aldolase (EC 4.1.2.13), fba (O52402). Source: A thermostable variant of fructose bisphosphate aldolase constructed by directed evolution also shows increased stability in organic solvents (PMID 15531627).
  - D-Fructose 1,6-bisphosphate => Glycerone phosphate + D-Glyceraldehyde 3-phosphate; rate law Michaelis-Menten; recombinant; pH 8, 30 °C; Km(D-Fructose 1,6-bisphosphate) 0.00015 ± 2e-05 M, concentration(D-Fructose 1,6-bisphosphate) 0 to 0.003 M, kcat 13 ± 0.7167 s^-1
  - D-Fructose 1,6-bisphosphate => D-Glyceraldehyde 3-phosphate + Glycerone phosphate; concentration(D-Fructose 1,6-bisphosphate) 0 to 0.003 M, Km(D-Fructose 1,6-bisphosphate) 0.00015 ± 1e-05 M, kcat 14.5 ± 0.6833 s^-1
  - D-Fructose 1,6-bisphosphate => D-Glyceraldehyde 3-phosphate + Glycerone phosphate; Km(D-Fructose 1,6-bisphosphate) 0.0001 ± 2e-05 M, concentration(D-Fructose 1,6-bisphosphate) 0 to 0.003 M, kcat 22.5 ± 0.8833 s^-1
  - D-Fructose 1,6-bisphosphate => D-Glyceraldehyde 3-phosphate + Glycerone phosphate; Km(D-Fructose 1,6-bisphosphate) 0.00012 ± 2e-05 M, concentration(D-Fructose 1,6-bisphosphate) 0 to 0.003 M, kcat 10.83 ± 0.75 s^-1
  - D-Fructose 1,6-bisphosphate => Glycerone phosphate + D-Glyceraldehyde 3-phosphate; kcat 3.5 ± 0.5333 s^-1, Km(D-Fructose 1,6-bisphosphate) 0.00012 ± 1e-05 M, concentration(D-Fructose 1,6-bisphosphate) 0 to 0.003 M
  - D-Fructose 1,6-bisphosphate => D-Glyceraldehyde 3-phosphate + Glycerone phosphate; kcat 13 ± 0.7 s^-1, concentration(D-Fructose 1,6-bisphosphate) 0 to 0.003 M, Km(D-Fructose 1,6-bisphosphate) 0.00018 ± 3e-05 M
  - D-Fructose 1,6-bisphosphate => Glycerone phosphate + D-Glyceraldehyde 3-phosphate; concentration(D-Fructose 1,6-bisphosphate) 0 to 0.003 M, kcat 12.5 ± 0.5167 s^-1, Km(D-Fructose 1,6-bisphosphate) 0.0001 ± 4e-05 M
  - D-Fructose 1,6-bisphosphate => D-Glyceraldehyde 3-phosphate + Glycerone phosphate; concentration(D-Fructose 1,6-bisphosphate) 0 to 0.003 M, kcat 6 ± 0.4167 s^-1, Km(D-Fructose 1,6-bisphosphate) 0.00014 ± 5e-05 M
Entamoeba histolytica: fructose-bisphosphate aldolase (EC 4.1.2.13).
  - Glycerone phosphate + D-Glyceraldehyde 3-phosphate => D-Fructose 1,6-bisphosphate; rate law Michaelis-Menten; recombinant; pH 7, 37 °C; kcat/Km(D-Glyceraldehyde 3-phosphate) 6.9e-07 M^-1 s^-1, concentration(D-Glyceraldehyde 3-phosphate) 9e-06 to 0.0027 M, Km(D-Glyceraldehyde 3-phosphate) 0.000108 M, concentration(Glycerone phosphate) 0.002 M, kcat 75 s^-1, Vmax 0.0004833 mol s^-1 g^-1
  - D-Fructose 1,6-bisphosphate => Glycerone phosphate + D-Glyceraldehyde 3-phosphate; rate law Michaelis-Menten; recombinant; pH 7, 37 °C; kcat 62 s^-1, concentration(D-Fructose 1,6-bisphosphate) 8e-06 to 0.002 M, Km(D-Fructose 1,6-bisphosphate) 4e-06 M, Vmax 0.0004 ± 6.667e-05 mol s^-1 g^-1, kcat/Km(D-Fructose 1,6-bisphosphate) 1.6e-05 M^-1 s^-1
  - D-Glyceraldehyde 3-phosphate + Glycerone phosphate => D-Fructose 1,6-bisphosphate; rate law Michaelis-Menten; recombinant; pH 7, 37 °C; Vmax 0.0004833 mol s^-1 g^-1, concentration(D-Glyceraldehyde 3-phosphate) 0.00055 M, kcat 75 s^-1, concentration(Glycerone phosphate) 5e-05 to 0.003 M, kcat/Km(Glycerone phosphate) 7.1e-07 M^-1 s^-1, Km(Glycerone phosphate) 0.000105 M
  - D-Fructose 1,6-bisphosphate => D-Glyceraldehyde 3-phosphate + Glycerone phosphate; rate law Michaelis-Menten; recombinant; pH 7, 37 °C; Vmax 0.0005167 ± 0.0001667 mol s^-1 g^-1, concentration(Co2+) 3e-05 M, kcat/Km(D-Fructose 1,6-bisphosphate) 2e-05 M^-1 s^-1, kcat 80 s^-1, Km(D-Fructose 1,6-bisphosphate) 4e-06 M, concentration(D-Fructose 1,6-bisphosphate) 8e-06 to 0.002 M
Entamoeba histolytica: fructose-bisphosphate aldolase (EC 4.1.2.13). Source: Glycolysis in Entamoeba histolytica (PMID 15794763).
  - Glycerone phosphate + D-Glyceraldehyde 3-phosphate => D-Fructose 1,6-bisphosphate; rate law Michaelis-Menten; recombinant; pH 6, 37 °C; concentration(D-Glyceraldehyde 3-phosphate) 0.002 M, Km(Glycerone phosphate) 0.000264 M, kcat 87 s^-1, kcat/Km(Glycerone phosphate) 3.3e-07 M^-1 s^-1, concentration(Glycerone phosphate) 5e-05 to 0.003 M, Vmax 0.0005667 mol s^-1 g^-1
Entamoeba histolytica: fructose-bisphosphate aldolase (EC 4.1.2.13). Source: Experimental validation of metabolic pathway modeling (PMID 18510554).
  - D-Fructose 1,6-bisphosphate => D-Glyceraldehyde 3-phosphate + Glycerone phosphate; inhibited by Diphosphate; rate law Competitive inhibition; recombinant; pH 6, 37 °C; concentration(Diphosphate) 0 to 0.001 M, Vmax 1.967e-06 katal g^-1, Ki(Diphosphate) 0.00021 M, Km(D-Fructose 1,6-bisphosphate) 8.5e-05 M, concentration(D-Fructose 1,6-bisphosphate) 0 to 0.001 M
  - D-Fructose 1,6-bisphosphate => D-Glyceraldehyde 3-phosphate + Glycerone phosphate; inhibited by Diphosphate; rate law Competitive inhibition; recombinant; pH 7, 37 °C; concentration(Diphosphate) 0 to 0.001 M, Km(D-Fructose 1,6-bisphosphate) 2.9e-05 M, Ki(Diphosphate) 0.00042 M, Vmax 3.55e-06 katal g^-1, concentration(D-Fructose 1,6-bisphosphate) 0 to 0.0006 M
Entamoeba histolytica: fructose-bisphosphate aldolase (EC 4.1.2.13), EHI_098570 (C4LXD7). Source: Glycolysis in Entamoeba histolytica (PMID 15794763).
  - D-Glyceraldehyde 3-phosphate + Glycerone phosphate => D-Fructose 1,6-bisphosphate; rate law Substrate inhibition; recombinant; pH 6, 37 °C; concentration(D-Glyceraldehyde 3-phosphate) 9e-06 to 0.0027 M, Km(D-Glyceraldehyde 3-phosphate) 0.00021 M, kcat 87 s^-1, Ki(D-Glyceraldehyde 3-phosphate) 0.00192 M, kcat/Km(D-Glyceraldehyde 3-phosphate) 4.1e-07 M^-1 s^-1, concentration(Glycerone phosphate) 0.002 M, Vmax 0.0005667 mol s^-1 g^-1
  - D-Fructose 1,6-bisphosphate => Glycerone phosphate + D-Glyceraldehyde 3-phosphate; rate law Michaelis-Menten; recombinant; pH 6, 37 °C; concentration(D-Fructose 1,6-bisphosphate) 8e-06 to 0.002 M, kcat 7.2 s^-1, Vmax 4.667e-05 ± 2.333e-05 mol s^-1 g^-1, kcat/Km(D-Fructose 1,6-bisphosphate) 2.6e-07 M^-1 s^-1, Km(D-Fructose 1,6-bisphosphate) 2.8e-05 ± 1.3e-05 M
  - D-Fructose 1,6-bisphosphate => D-Glyceraldehyde 3-phosphate + Glycerone phosphate; activated by Co2+; rate law Michaelis-Menten; recombinant; pH 6, 37 °C; Km(D-Fructose 1,6-bisphosphate) 2.8e-05 ± 1.3e-05 M, Vmax 0.00025 mol s^-1 g^-1, kcat 39 s^-1, concentration(Co2+) 3e-05 M, concentration(D-Fructose 1,6-bisphosphate) 8e-06 to 0.002 M, kcat/Km(D-Fructose 1,6-bisphosphate) 1.4e-06 M^-1 s^-1
Escherichia coli: fructose-bisphosphate aldolase (EC 4.1.2.13).
  - D-Fructose 1,6-bisphosphate => Glycerone phosphate + D-Glyceraldehyde 3-phosphate; rate law Michaelis-Menten; recombinant; pH 8, 30 °C; kcat 0.2167 ± 0.006667 s^-1, concentration(D-Fructose 1,6-bisphosphate) 0.003 M, Km(D-Fructose 1,6-bisphosphate) 2e-05 ± 2e-06 M
  - D-Fructose 1,6-bisphosphate => Glycerone phosphate + D-Glyceraldehyde 3-phosphate; rate law Michaelis-Menten; recombinant; pH 8, 30 °C; concentration(Citrate) 0.01 M, kcat 3.167 ± 0.1583 s^-1, Km(D-Fructose 1,6-bisphosphate) 7e-05 ± 1.2e-05 M, concentration(D-Fructose 1,6-bisphosphate) 0.003 M
Escherichia coli: fructose-bisphosphate aldolase (EC 4.1.2.13). Source: Modifying the stereochemistry of an enzyme-catalyzed reaction by directed evolution (PMID 12626743).
  - D-Fructose 1,6-bisphosphate => Glycerone phosphate + D-Glyceraldehyde 3-phosphate; rate law Michaelis-Menten; pH 8, 30 °C; Km(D-Fructose 1,6-bisphosphate) 0.00017 ± 3e-06 M, kcat 10.5 ± 0.06667 s^-1, kcat/Km(D-Fructose 1,6-bisphosphate) 6.167e+04 M^-1 s^-1, concentration(D-Fructose 1,6-bisphosphate) 0 to 0.003 M
Escherichia coli: fructose-bisphosphate aldolase (EC 4.1.2.13). Source: N-Sulfonyl hydroxamate derivatives as inhibitors of class II fructose-1,6-diphosphate aldolase (PMID 16236509).
  - D-Fructose 1,6-bisphosphate => D-Glyceraldehyde 3-phosphate + Glycerone phosphate; recombinant; pH 7.6, 25 °C; concentration(D-Fructose 1,6-bisphosphate) 0.0002 to 0.001 M, concentration(unknown compound) 0.002 mg/ml, Km(D-Fructose 1,6-bisphosphate) 0.0003 M
  - D-Fructose 1,6-bisphosphate => Glycerone phosphate + D-Glyceraldehyde 3-phosphate; inhibited by Phosphoglycolosulfamate; rate law Competitive inhibition; recombinant; pH 7.6, 25 °C; concentration(Phosphoglycolosulfamate) 0 to 0.0005 M, concentration(unknown compound) 0.002 mg/ml, concentration(D-Fructose 1,6-bisphosphate) 0.0002 to 0.001 M, Ki(Phosphoglycolosulfamate) 0.00035 M
  - D-Fructose 1,6-bisphosphate => Glycerone phosphate + D-Glyceraldehyde 3-phosphate; inhibited by Phosphoglycolosulfamate; rate law Competitive inhibition; recombinant; pH 7.6, 25 °C; concentration(D-Fructose 1,6-bisphosphate) 0.0002 to 0.001 M, concentration(Phosphoglycolosulfamate) 0 to 0.0005 M, concentration(unknown compound) 0.002 mg/ml, Ki(Phosphoglycolosulfamate) 0.0001 M
  - D-Fructose 1,6-bisphosphate => D-Glyceraldehyde 3-phosphate + Glycerone phosphate; inhibited by Phosphoglycolohydroxamate; rate law Inhibition; recombinant; pH 7.6, 25 °C; Ki(Phosphoglycolohydroxamate) 1e-08 M, concentration(unknown compound) 0.002 mg/ml, concentration(D-Fructose 1,6-bisphosphate) 1e-05 to 0.001 M
Escherichia coli: fructose-bisphosphate aldolase (EC 4.1.2.13). Source: Glucose metabolism in Escherichia coli and the effect of increased amount of aldolase (PMID 8485146).
  - D-Fructose 1,6-bisphosphate => Glycerone phosphate + D-Glyceraldehyde 3-phosphate; rate law Sequential ordered Uni Bi; pH 7.6, 30 °C; Keq 0.1, concentration(D-Fructose 1,6-bisphosphate) 0.002 M, Km(D-Glyceraldehyde 3-phosphate) 0.00088 M, concentration(D-Glyceraldehyde 3-phosphate) 0.0001 to 0.000143 M, Km(D-Fructose 1,6-bisphosphate) 0.000133 M, Km(Glycerone phosphate) 0.00088 M, Ki(D-Glyceraldehyde 3-phosphate) 0.0006 M, unknown 2
Escherichia coli: fructose-bisphosphate aldolase (EC 4.1.2.13), fbaA (P0AB71). Source: Exploring substrate binding and discrimination in fructose1, 6-bisphosphate and tagatose 1,6-bisphosphate aldolases (PMID 10712619).
  - D-Fructose 1,6-bisphosphate => D-Glyceraldehyde 3-phosphate + Glycerone phosphate; rate law Michaelis-Menten; recombinant; pH 8, 30 °C; kcat 10.5 ± 0.6667 s^-1, Km(D-Fructose 1,6-bisphosphate) 0.00017 ± 3e-06 M, kcat/Km(D-Fructose 1,6-bisphosphate) 6.167e+04 M^-1 s^-1
  - D-Fructose 1,6-bisphosphate => Glycerone phosphate + D-Glyceraldehyde 3-phosphate; Km(D-Fructose 1,6-bisphosphate) 0.0009 ± 0.0001 M, kcat 0.1617 ± 0.003333 s^-1
  - D-Fructose 1,6-bisphosphate => D-Glyceraldehyde 3-phosphate + Glycerone phosphate; Km(D-Fructose 1,6-bisphosphate) 0.0027 ± 0.00033 M, kcat 0.85 ± 0.03333 s^-1
  - D-Fructose 1,6-bisphosphate => Glycerone phosphate + D-Glyceraldehyde 3-phosphate; Km(D-Fructose 1,6-bisphosphate) 0.00043 ± 5.2e-05 M, kcat 6.333 ± 0.2333 s^-1, kcat/Km(D-Fructose 1,6-bisphosphate) 1.467e+04 M^-1 s^-1
  - D-Fructose 1,6-bisphosphate => Glycerone phosphate + D-Glyceraldehyde 3-phosphate; kcat 0.5833 ± 0.01533 s^-1, kcat/Km(D-Fructose 1,6-bisphosphate) 1533 M^-1 s^-1, Km(D-Fructose 1,6-bisphosphate) 0.00038 ± 4e-05 M
  - D-Fructose 1,6-bisphosphate => D-Glyceraldehyde 3-phosphate + Glycerone phosphate; Km(D-Fructose 1,6-bisphosphate) 0.00022 ± 3e-05 M, kcat/Km(D-Fructose 1,6-bisphosphate) 3.867e+04 M^-1 s^-1, kcat 8.5 ± 0.3 s^-1
  - D-Fructose 1,6-bisphosphate => Glycerone phosphate + D-Glyceraldehyde 3-phosphate; rate law Competitive product inhibition; recombinant; pH 8, 30 °C; concentration(Glycerone phosphate) 4e-05 to 0.0005 M, Ki(Glycerone phosphate) 0.00013 ± 1.1e-05 M, concentration(D-Fructose 1,6-bisphosphate) 5e-05 to 0.002 M
  - D-Fructose 1,6-bisphosphate => D-Glyceraldehyde 3-phosphate + Glycerone phosphate; concentration(D-Fructose 1,6-bisphosphate) 5e-05 to 0.002 M, concentration(Glycerone phosphate) 4e-05 to 0.0005 M, Ki(Glycerone phosphate) 0.00109 ± 0.00054 M
  - D-Fructose 1,6-bisphosphate => D-Glyceraldehyde 3-phosphate + Glycerone phosphate; concentration(D-Fructose 1,6-bisphosphate) 5e-05 to 0.002 M, concentration(Glycerone phosphate) 4e-05 to 0.0005 M, Ki(Glycerone phosphate) 0.00021 ± 3e-05 M
  - D-Fructose 1,6-bisphosphate => D-Glyceraldehyde 3-phosphate + Glycerone phosphate; Ki(Glycerone phosphate) 0.0002 ± 3e-05 M, concentration(D-Fructose 1,6-bisphosphate) 5e-05 to 0.002 M, concentration(Glycerone phosphate) 4e-05 to 0.0005 M
  - D-Fructose 1,6-bisphosphate => D-Glyceraldehyde 3-phosphate + Glycerone phosphate; Ki(Glycerone phosphate) 8.2e-05 ± 1.4e-05 M, concentration(Glycerone phosphate) 4e-05 to 0.0005 M, concentration(D-Fructose 1,6-bisphosphate) 5e-05 to 0.002 M
  - D-Fructose 1,6-bisphosphate => D-Glyceraldehyde 3-phosphate + Glycerone phosphate; Ki(Glycerone phosphate) 0.00035 ± 4e-05 M, concentration(D-Fructose 1,6-bisphosphate) 5e-05 to 0.002 M, concentration(Glycerone phosphate) 4e-05 to 0.0005 M
  - D-Fructose 1,6-bisphosphate => D-Glyceraldehyde 3-phosphate + Glycerone phosphate; rate law Noncompetitive product inhibition; recombinant; pH 8, 30 °C; Ki(D-Glyceraldehyde 3-phosphate) 0.00023 ± 4.2e-05 M, concentration(D-Fructose 1,6-bisphosphate) 5e-05 to 0.002 M, Ki(D-Glyceraldehyde 3-phosphate) 3e-05 ± 5e-06 M, concentration(D-Glyceraldehyde 3-phosphate) 4e-05 to 0.002 M
  - D-Fructose 1,6-bisphosphate => Glycerone phosphate + D-Glyceraldehyde 3-phosphate; Ki(D-Glyceraldehyde 3-phosphate) 0.00045 ± 0.00023 M, concentration(D-Glyceraldehyde 3-phosphate) 4e-05 to 0.002 M, Ki(D-Glyceraldehyde 3-phosphate) 0.0019 ± 0.00092 M, concentration(D-Fructose 1,6-bisphosphate) 5e-05 to 0.002 M
  - D-Fructose 1,6-bisphosphate => D-Glyceraldehyde 3-phosphate + Glycerone phosphate; concentration(D-Glyceraldehyde 3-phosphate) 4e-05 to 0.002 M, Ki(D-Glyceraldehyde 3-phosphate) 3.1e-05 ± 9e-06 M, Ki(D-Glyceraldehyde 3-phosphate) 0.00022 ± 2.8e-05 M, concentration(D-Fructose 1,6-bisphosphate) 5e-05 to 0.002 M
  - D-Fructose 1,6-bisphosphate => D-Glyceraldehyde 3-phosphate + Glycerone phosphate; concentration(D-Fructose 1,6-bisphosphate) 5e-05 to 0.002 M, concentration(D-Glyceraldehyde 3-phosphate) 4e-05 to 0.002 M, Ki(D-Glyceraldehyde 3-phosphate) 0.00188 ± 0.00062 M, Ki(D-Glyceraldehyde 3-phosphate) 0.00011 ± 2.1e-05 M
  - D-Fructose 1,6-bisphosphate => D-Glyceraldehyde 3-phosphate + Glycerone phosphate; Ki(D-Glyceraldehyde 3-phosphate) 0.00024 ± 9.2e-05 M, concentration(D-Fructose 1,6-bisphosphate) 5e-05 to 0.002 M, concentration(D-Glyceraldehyde 3-phosphate) 4e-05 to 0.002 M, Ki(D-Glyceraldehyde 3-phosphate) 4.4e-05 ± 1.4e-05 M
  - D-Fructose 1,6-bisphosphate => D-Glyceraldehyde 3-phosphate + Glycerone phosphate; kcat 2.667 ± 0.1 s^-1, Km(D-Fructose 1,6-bisphosphate) 0.0002 ± 3e-05 M, kcat/Km(D-Fructose 1,6-bisphosphate) 1.333e+04 M^-1 s^-1
  - D-Fructose 1,6-bisphosphate => D-Glyceraldehyde 3-phosphate + Glycerone phosphate; kcat/Km(D-Fructose 1,6-bisphosphate) 2167 M^-1 s^-1, kcat 2.167 ± 0.1167 s^-1, Km(D-Fructose 1,6-bisphosphate) 0.001 ± 2e-05 M
  - D-Fructose 1,6-bisphosphate => D-Glyceraldehyde 3-phosphate + Glycerone phosphate; kcat/Km(D-Fructose 1,6-bisphosphate) 6.35e+04 M^-1 s^-1, Km(D-Fructose 1,6-bisphosphate) 0.00021 ± 2e-05 M, kcat 13.33 ± 0.0005 s^-1
  - D-Fructose 1,6-bisphosphate => D-Glyceraldehyde 3-phosphate + Glycerone phosphate; Km(D-Fructose 1,6-bisphosphate) 0.00055 ± 6e-05 M, kcat 7.333 ± 0.2333 s^-1, kcat/Km(D-Fructose 1,6-bisphosphate) 1.333e+04 M^-1 s^-1
  - D-Fructose 1,6-bisphosphate => D-Glyceraldehyde 3-phosphate + Glycerone phosphate; kcat 0.1833 ± 0.01 s^-1, kcat/Km(D-Fructose 1,6-bisphosphate) 31.67 M^-1 s^-1, Km(D-Fructose 1,6-bisphosphate) 0.0059 ± 0.0007 M
  - D-Fructose 1,6-bisphosphate => Glycerone phosphate + D-Glyceraldehyde 3-phosphate; kcat 0.2167 ± 0.003333 s^-1, Km(D-Fructose 1,6-bisphosphate) 0.0002 ± 1e-05 M, kcat/Km(D-Fructose 1,6-bisphosphate) 1083 M^-1 s^-1
  - D-Fructose 1,6-bisphosphate => D-Glyceraldehyde 3-phosphate + Glycerone phosphate; kcat/Km(D-Fructose 1,6-bisphosphate) 28.33 M^-1 s^-1, Km(D-Fructose 1,6-bisphosphate) 0.0017 ± 0.0002 M, kcat 0.04833 ± 0.001667 s^-1
Escherichia coli: fructose-bisphosphate aldolase (EC 4.1.2.13), fbaA (P0AB71). Source: A functional role for a flexible loop containing Glu182 in the class II fructose-1,6-bisphosphate aldolase from Escherichia coli (PMID 11779234).
  - D-Fructose 1,6-bisphosphate => D-Glyceraldehyde 3-phosphate + Glycerone phosphate; rate law Michaelis-Menten; recombinant; pH 8, 30 °C; kcat 10.5 ± 0.06667 s^-1, concentration(D-Fructose 1,6-bisphosphate) 0 to 0.003 M, Km(D-Fructose 1,6-bisphosphate) 0.00017 ± 3e-06 M
  - D-Fructose 1,6-bisphosphate => D-Glyceraldehyde 3-phosphate + Glycerone phosphate; Km(D-Fructose 1,6-bisphosphate) 0.00013 ± 8e-06 M, concentration(D-Fructose 1,6-bisphosphate) 0 to 0.003 M, kcat 0.01333 ± 0.0003333 s^-1
  - D-Fructose 1,6-bisphosphate => D-Glyceraldehyde 3-phosphate + Glycerone phosphate; Km(D-Fructose 1,6-bisphosphate) 0.0003 ± 0.0001 M, concentration(D-Fructose 1,6-bisphosphate) 0 to 0.003 M, kcat 5.833 ± 0.06667 s^-1
  - D-Fructose 1,6-bisphosphate => Glycerone phosphate + D-Glyceraldehyde 3-phosphate; concentration(D-Fructose 1,6-bisphosphate) 0 to 0.003 M, kcat 0.03333 ± 0.001667 s^-1, Km(D-Fructose 1,6-bisphosphate) 2e-05 ± 3e-06 M
  - D-Fructose 1,6-bisphosphate => D-Glyceraldehyde 3-phosphate + Glycerone phosphate; Km(D-Fructose 1,6-bisphosphate) 7e-05 ± 8e-06 M, kcat 0.1167 ± 0.003333 s^-1, concentration(D-Fructose 1,6-bisphosphate) 0 to 0.003 M
  - D-Fructose 1,6-bisphosphate => Glycerone phosphate + D-Glyceraldehyde 3-phosphate; rate law Michaelis-Menten; recombinant; pH 8, 30 °C; kcat 1.833 ± 0.1333 s^-1, Km(D-Fructose 1,6-bisphosphate) 2e-05 ± 1e-05 M
  - D-Fructose 1,6-bisphosphate => Glycerone phosphate + D-Glyceraldehyde 3-phosphate; Km(D-Fructose 1,6-bisphosphate) 2e-05 ± 3e-06 M, kcat 0.03333 ± 0.0006667 s^-1
  - D-Fructose 1,6-bisphosphate => Glycerone phosphate + D-Glyceraldehyde 3-phosphate; Km(D-Fructose 1,6-bisphosphate) 8e-05 ± 9e-06 M, kcat 1.2 ± 0.03333 s^-1
  - D-Fructose 1,6-bisphosphate => D-Glyceraldehyde 3-phosphate + Glycerone phosphate; kcat 5.667 ± 0.4167 s^-1, Km(D-Fructose 1,6-bisphosphate) 0.0005 ± 7e-05 M
  - D-Fructose 1,6-bisphosphate => Glycerone phosphate + D-Glyceraldehyde 3-phosphate; Km(D-Fructose 1,6-bisphosphate) 0.00072 ± 0.00013 M, kcat 0.5667 ± 0.03333 s^-1
  - Glycerone phosphate + D-Glyceraldehyde 3-phosphate => D-Fructose 1,6-bisphosphate; rate law Michaelis-Menten; recombinant; pH 8, 30 °C; kcat 2.833 ± 0.05 s^-1, Km(Glycerone phosphate) 3e-05 ± 2e-06 M
  - Glycerone phosphate + D-Glyceraldehyde 3-phosphate => D-Fructose 1,6-bisphosphate; kcat 0.03333 ± 0.0006667 s^-1, Km(Glycerone phosphate) 2e-05 ± 3e-06 M
  - D-Glyceraldehyde 3-phosphate + Glycerone phosphate => D-Fructose 1,6-bisphosphate; kcat 4.5 ± 0.15 s^-1, Km(Glycerone phosphate) 0.00035 ± 4e-05 M
  - D-Glyceraldehyde 3-phosphate + Glycerone phosphate => D-Fructose 1,6-bisphosphate; kcat 0.05 ± 0.005 s^-1, Km(Glycerone phosphate) 0.00014 ± 3e-05 M
  - Glycerone phosphate + D-Glyceraldehyde 3-phosphate => D-Fructose 1,6-bisphosphate; Km(Glycerone phosphate) 0.00016 ± 5e-05 M, kcat 0.002 ± 0.0003333 s^-1
Escherichia coli: fructose-bisphosphate aldolase (EC 4.1.2.13), fbaA (P0AB71). Source: A thermostable variant of fructose bisphosphate aldolase constructed by directed evolution also shows increased stability in organic solvents (PMID 15531627).
  - D-Fructose 1,6-bisphosphate => D-Glyceraldehyde 3-phosphate + Glycerone phosphate; rate law Michaelis-Menten; recombinant; pH 8, 30 °C; Km(D-Fructose 1,6-bisphosphate) 0.00014 ± 2e-05 M, kcat 14.17 ± 0.5833 s^-1, concentration(D-Fructose 1,6-bisphosphate) 0 to 0.003 M
Escherichia coli: fructose-bisphosphate aldolase (EC 4.1.2.13), fbaA (P0AB71). Source: Purification and characterization of the class-II D-fructose 1,6-bisphosphate aldolase from Escherichia coli (Crookes` strain) (PMID 417719).
  - D-Fructose 1,6-bisphosphate => Glycerone phosphate + D-Glyceraldehyde 3-phosphate; pH 9, 30 °C; concentration(D-Fructose 1,6-bisphosphate) 0.005 M, Km(D-Fructose 1,6-bisphosphate) 0.00012 M
Escherichia coli: fructose-bisphosphate aldolase (EC 4.1.2.13), fbaA (P0AB71). Source: Identification of zinc-binding ligands in the class II fructose-1,6-bisphosphate aldolase of Escherichia coli (PMID 8436219).
  - D-Fructose 1,6-bisphosphate => D-Glyceraldehyde 3-phosphate + Glycerone phosphate; recombinant; pH 8, 30 °C; concentration(D-Fructose 1,6-bisphosphate) 0 to 0.003 M, specific enz. activity 0.0001017 katal g^-1, kcat 10.33 ± 0.3 s^-1, Km(D-Fructose 1,6-bisphosphate) 0.00024 ± 3e-05 M
  - D-Fructose 1,6-bisphosphate => Glycerone phosphate + D-Glyceraldehyde 3-phosphate; recombinant; pH 8, 30 °C; specific enz. activity 0.0003433 katal g^-1, concentration(D-Fructose 1,6-bisphosphate) 0 to 0.003 M, Km(D-Fructose 1,6-bisphosphate) 0.00029 ± 4e-05 M, kcat 30.33 ± 0.8333 s^-1
  - D-Fructose 1,6-bisphosphate => D-Glyceraldehyde 3-phosphate + Glycerone phosphate; concentration(D-Fructose 1,6-bisphosphate) 0 to 0.003 M, kcat 4 ± 0.2 s^-1, Km(D-Fructose 1,6-bisphosphate) 0.00026 ± 3e-05 M, specific enz. activity 3.167e-05 katal g^-1
  - D-Fructose 1,6-bisphosphate => D-Glyceraldehyde 3-phosphate + Glycerone phosphate; specific enz. activity 7.833e-05 katal g^-1, Km(D-Fructose 1,6-bisphosphate) 0.00035 ± 1.7e-05 M, concentration(D-Fructose 1,6-bisphosphate) 0 to 0.003 M, kcat 5.5 ± 0.1 s^-1